nusap1 (ZFIN:ZDB-GENE-030827-5)
GO-CAM causal activity model. Organism: Danio rerio.

Annotated activities:
- nusap1 has microtubule binding [sequence similarity: GO_REF:0000024]
- nusap1 acts causally upstream of or within neural crest cell migration [mutant phenotype: PMID 21203972]
Other statements:
- nusap1 (located in nucleolus) [sequence similarity: GO_REF:0000024]